SUCLA2 (Homo sapiens): relations recorded in PhosphoSitePlus

SUCLA2 has its phosphorylation controlled by MAPK14 [PMID 23312004, 23749302, 24719451, 25159151, 27251275, 33991485].